Protein complexes predicted from mass spectrometry experiments, hu.MAP 3.0, confidence level 6 of 6 (1 is the highest)
Organism: Homo sapiens

Complex 12521.1: GMFB, ANGEL2, NAA40
Complex 12522.1: MYC, MXI1, MAX, MXD4, MXD3, DNAH6
Complex 12523.1: HMGB3, EDF1, HMGB1, EIF4B, HMGB2, MAP4, GTF2B, CALD1, FAM50A, LRRC47, CHMP6, SNF8, RTF2, API5, CHMP2B, FAM50B
Complex 12524.1: CHRNB1, AGTRAP, TMEM47, SNX8
Complex 12525.1: CD81, ACTG2, CAPS, DNAJC14, GDPD5, IGSF8, ZC2HC1A, TRIM15, SLC7A7
Complex 12526.1: OR1E1, MUCL1
Complex 12527.1: TRUB1, MTFMT
Complex 12528.1: KCNQ3, SRXN1
Complex 12529.1: KLHL15, FAM161B
Complex 12530.1: CFAP141, KIF20B
Complex 12531.1: PAX6, CALML3, OPN5, SYNPO, KLF6, RESF1, CCNB1IP1
Complex 12532.1: UBE4B, OR7A5, OR2G6, UBL7, USP3
Complex 12533.1: HLCS, TMC7, CATSPERD, TBC1D20, SNX22
Complex 12534.1: UBFD1, UFL1, UFM1, OR6T1, DDRGK1, CDK5RAP3, VPS54, UFC1
Complex 12535.1: C11orf58, KLK3, GSTP1, NFYA, PRTN3, TMEM69, C1orf174, ADAMTS14, TACO1, TPK1, EGLN3
Complex 12536.1: NMU, TAS1R2, CRLF2
Complex 12537.1: PLA2G1B, NUDT6, UBR2
Complex 12538.1: PAN2, PAN3, GORAB, TC2N, CADPS
Complex 12539.1: FASLG, PRMT2, PSRC1, SHANK3
Complex 12540.1: CBX4, KCTD2, ZNF672, CDC42BPA, TTLL7, KCTD17, FAM89A, NLRP1, THAP9, ZNF358, KCTD5, KCND2, POLK, ZMYND8
Complex 12541.1: IRS1, FGFBP2, FKBP7
Complex 12542.1: TGOLN2, UGDH, ABHD14B
Complex 12543.1: OR10H3, CPB1, EIF5A, MCFD2, TFAP2B, DOHH, EIF5A2, R3HDML
Complex 12544.1: TIGD3, METTL2B, NAT16
Complex 12545.1: PTMA, PTTG2
Complex 12546.1: SPINK7, ZER1, WFDC9, SMPX
Complex 12547.1: NRAS, ANXA11, ABHD5
Complex 12548.1: DDX39A, KIF1C, EIF4A3, SARNP, ERH, TNFAIP6, THOC5, DDX39B, RSPO1, THOC7, ALKBH5, CCDC9B, ALYREF, THOC6, C19orf47, THOC2, RBM33, THOC1, THOC3, POLDIP3, CHTOP
Complex 12549.1: CYP1A2, EPHA4, CPA5
Complex 12550.1: USP27X, ATXN7, TADA2A, SUPT3H, TADA3, TAF5L, SUPT7L, DR1, TAF10, ATXN7L3, TAF12, TAF9, ATXN7L2, USP51, TADA2B, ZZZ3, SUPT20H, KAT2A, KAT2B, TADA1, SGF29, ATXN7L3B, KAT14, TAF9B, CHD8, ENY2, MBIP, ATXN7L1, YEATS2, USP22, WDR37, TAF6L
Complex 12551.1: FBP2, FBP1, ST6GALNAC5
Complex 12552.1: CPNE9, GLYATL1, PUS1
Complex 12553.1: RGS1, CDO1, LRRC58
Complex 12554.1: SELENOM, ASPN
Complex 12555.1: MCRIP1, PQBP1, IK, SMU1, UBL5, WBP11
Complex 12556.1: CCNJL, TATDN2, SLC25A33, SLC25A23
Complex 12557.1: SELENOF, WNT5A, CLEC4C, UGGT1
Complex 12558.1: AREG, IL6ST, MCAM, JAG1, TPBG, MEST, SNED1, CD101, IGSF9, CTSZ
Complex 12559.1: ABCA8, CST4, ABCA6, RNF141
Complex 12560.1: GTF2E1, GTF2E2, SPOCK1
